Risperidone
Cavia porcellus, Comparative Toxicogenomics Database, MeSH D018967

Risperidone results in decreased activity of protein:
- KCNH2 (PMID 14975710)
